NSC 354646
Mus musculus, Comparative Toxicogenomics Database, MeSH C048396

NSC 354646 results in increased activity of protein:
- Top1 (PMID 2164630)

Effects on cell and tissue processes:
- NSC 354646 results in increased nucleic acid phosphodiester bond hydrolysis (PMID 2164630)
